N-(2-hydroxyethyl)retinamide
Mus musculus, Comparative Toxicogenomics Database, MeSH C022147

N-(2-hydroxyethyl)retinamide results in decreased expression of protein:
- Alb (PMID 6226123)
